Pathway figure: Genes expressed specifically in the symbiont-housing gills of Loripes orbiculatus and putatively involved in symbiosis
Paper: Organ transcriptomes of the lucinid clam Loripes orbiculatus (Poli, 1791) provide insights into their specialised roles in the biology of a chemosymbiotic bivalve. Benedict Yuen, et al. BMC Genomics. 2019;20:820. PMC6836662, F4

Caption: Genes expressed specifically in the symbiont-housing gills of Loripes orbiculatus and putatively involved in symbiosis. a The organisation of gill filaments along the transverse plane. The L. orbiculatus gill filaments are organised into a ciliated zone that is devoid of symbionts and a bacteriocyte zone. b The receptors and molecular signalling pathways involved in innate immunity and apoptosis. These molecular pathways could regulate apoptosis in either the ciliated zone or the bacteriocyte zone. DEATH – death domain (PF00531); CARD – card domain (PF00619); TIR – Tir domain (PF01582 or PF13676); ARM – armadillo repeat region (PF00514). c Metabolite transport, intracellular digestion, facilitation of symbiont chemoautotrophic metabolism. Pointed arrows indicate putative direction of pathway activity. Bar-ending arrows indicate inhibitory activity
